3-(4-Amino-5-cyclopropylpyrimidine-2-yl)-1-(2-fluorobenzyl)-1H-pyrazolo(3,4-b)pyridine
Rattus norvegicus, Comparative Toxicogenomics Database, MeSH C423582

Interactions in context:
- 3-(4-Amino-5-cyclopropylpyrimidine-2-yl)-1-(2-fluorobenzyl)-1H-pyrazolo(3,4-b)pyridine promotes the reaction [Nitroprusside results in decreased expression of ENPP1 protein] (PMID 21414308)

Effects on cell and tissue processes:
- 3-(4-Amino-5-cyclopropylpyrimidine-2-yl)-1-(2-fluorobenzyl)-1H-pyrazolo(3,4-b)pyridine promotes the reaction [dicyanocobinamide inhibits the reaction [Phenylephrine results in increased positive regulation of vasoconstriction]], in Aorta (PMID 22171090)
